L 759656
Homo sapiens, Comparative Toxicogenomics Database, MeSH C118949

Interactions in context:
- L 759656 affects the phosphorylation of and affects the activity of MAPK1 protein (PMID 19477951)
- L 759656 affects the phosphorylation of and affects the activity of MAPK3 protein (PMID 19477951)
